Possible Homo sapiens genes, matched automatically to the figure's text: SRC, AR, MID1
Possible Mus musculus genes, matched automatically to the figure's text: Src, Ar, Mid1

Caption: Summarized targets for future therapeutic interventions of CRPC within the AR signaling pathway and AR adaptive responses. The level of increased AR protein in CRPC is in part regulated at mRNA level. In addition to its cognate hormone, the AR is activated by tyrosine kinase and MAPK signaling, leading to dissociation of heat shock proteins (HSP). HSPs might thus present targets of intervention into AR signaling []. Further steps of AR signaling are the translocation to the nucleus, DNA binding and regulation of AR target gene expression. Besides the wild-type (wt) AR, isoforms and mutants of AR exist for which the inhibition is also an important future goal for treatment of CRPC. Detection of activated individualized pathways that activate the AR may allow using highly specific inhibitors in combination therapies. Inhibitors of specific AR activation signaling are highlighted in red color.
Paper: Adaptive responses of androgen receptor signaling in castration-resistant prostate cancer. Sven Perner, et al. Oncotarget. 2015 Nov 3;6(34):35542-35555. PMC4742123, F2
Pathway figure: Adaptive responses of androgen receptor signaling in castration-resistant prostate cancer
